PTCH2 (Homo sapiens): relations recorded in Comparative Toxicogenomics Database
This database curates links between chemicals and genes. Its gene-to-gene pairs are inferred by rule, often only because both genes are linked to the same chemical, so the cited papers may not show a direct effect.

PTCH2 has its expression controlled by DUXAP10 [PMID 34373904].
PTCH2 is affected by 4,4'-sulfonyldiphenol [PMID 31601247]; CGP 52608 [PMID 28238834]; N(alpha)-methyl-L-tryptophan [PMID 31054353]; N-Nitrosopyrrolidine [PMID 32234424]; aflatoxin B1 [PMID 30157460]; aristolochic acid A [PMID 33212167]; benzo[a]pyrene [PMID 26001963, 27901495, 32234424]; bisphenol A [PMID 28505145, 31601247]; cadmium atom [PMID 34373904]; cisplatin [PMID 27392435]; ethanol [PMID 23378141]; folic acid [PMID 23378141]; potassium chromate [PMID 22714537]; propanal [PMID 26079696]; silicon dioxide [PMID 25895662]; sodium arsenite [PMID 21925251].
PTCH2 is in a complex with RORA.